Curated chemical-gene interactions, Comparative Toxicogenomics Database (part 4 of 7)
Organism: Mus musculus

- HMOX1 enhancer affects the reaction [the compound results in increased expression of HMOX1 mRNA] (PMID 7538129, 7538129)
- [the compound co-treated with sodium arsenite co-treated with monomethylarsonic acid co-treated with Cacodylic Acid] results in decreased expression of HNF1AOS1 mRNA (PMID 34876320)
- [the compound co-treated with sodium arsenite co-treated with monomethylarsonic acid co-treated with Cacodylic Acid] results in increased expression of HOGA1 mRNA (PMID 34876320)
- [the compound co-treated with sodium arsenite co-treated with monomethylarsonic acid co-treated with Cacodylic Acid] results in increased expression of HOXD3OS1 mRNA (PMID 34876320)
- [the compound co-treated with sodium arsenite co-treated with monomethylarsonic acid co-treated with Cacodylic Acid] results in decreased expression of HPCA mRNA (PMID 34876320)
- [the compound co-treated with sodium arsenite co-treated with monomethylarsonic acid co-treated with Cacodylic Acid] results in decreased expression of HS3ST3B1 mRNA (PMID 34876320)
- [the compound co-treated with sodium arsenite co-treated with monomethylarsonic acid co-treated with Cacodylic Acid] results in increased expression of HSF2BP mRNA (PMID 34876320)
- [the compound co-treated with sodium arsenite co-treated with monomethylarsonic acid co-treated with Cacodylic Acid] results in decreased expression of HSPA1A mRNA (PMID 34876320)
- [the compound co-treated with sodium arsenite co-treated with monomethylarsonic acid co-treated with Cacodylic Acid] results in decreased expression of HSPA1B mRNA (PMID 34876320)
- [the compound co-treated with sodium arsenite co-treated with monomethylarsonic acid co-treated with Cacodylic Acid] results in decreased expression of HSPA8 mRNA (PMID 34876320)
- [the compound co-treated with sodium arsenite co-treated with monomethylarsonic acid co-treated with Cacodylic Acid] results in increased expression of HSPB7 mRNA (PMID 34876320)
- [the compound co-treated with sodium arsenite co-treated with monomethylarsonic acid co-treated with Cacodylic Acid] results in decreased expression of HSPH1 mRNA (PMID 34876320)
- [the compound co-treated with sodium arsenite co-treated with monomethylarsonic acid co-treated with Cacodylic Acid] results in increased expression of HVCN1 mRNA (PMID 34876320)
- [the compound co-treated with sodium arsenite co-treated with monomethylarsonic acid co-treated with Cacodylic Acid] results in increased expression of ICAM1 mRNA (PMID 34876320)
- [the compound co-treated with sodium arsenite co-treated with monomethylarsonic acid co-treated with Cacodylic Acid] results in increased expression of ICOS mRNA (PMID 34876320)
- [the compound co-treated with sodium arsenite co-treated with monomethylarsonic acid co-treated with Cacodylic Acid] results in increased expression of IFI203 mRNA (PMID 34876320)
- [the compound co-treated with sodium arsenite co-treated with monomethylarsonic acid co-treated with Cacodylic Acid] results in increased expression of IFI206 mRNA (PMID 34876320)
- [the compound co-treated with sodium arsenite co-treated with monomethylarsonic acid co-treated with Cacodylic Acid] results in increased expression of IFI208 mRNA (PMID 34876320)
- [the compound co-treated with sodium arsenite co-treated with monomethylarsonic acid co-treated with Cacodylic Acid] results in increased expression of IFI209 mRNA (PMID 34876320)
- [the compound co-treated with sodium arsenite co-treated with monomethylarsonic acid co-treated with Cacodylic Acid] results in increased expression of IFI213 mRNA (PMID 34876320)
- [the compound co-treated with sodium arsenite co-treated with monomethylarsonic acid co-treated with Cacodylic Acid] results in increased expression of IFI214 mRNA (PMID 34876320)
- [the compound co-treated with sodium arsenite co-treated with monomethylarsonic acid co-treated with Cacodylic Acid] results in increased expression of IGHA mRNA (PMID 34876320)
- [the compound co-treated with sodium arsenite co-treated with monomethylarsonic acid co-treated with Cacodylic Acid] results in increased expression of IGHD mRNA (PMID 34876320)
- [the compound co-treated with sodium arsenite co-treated with monomethylarsonic acid co-treated with Cacodylic Acid] results in increased expression of IGHG2B mRNA (PMID 34876320)
- [the compound co-treated with sodium arsenite co-treated with monomethylarsonic acid co-treated with Cacodylic Acid] results in increased expression of IGHG2C mRNA (PMID 34876320)
- [the compound co-treated with sodium arsenite co-treated with monomethylarsonic acid co-treated with Cacodylic Acid] results in increased expression of IGHM mRNA (PMID 34876320)
- [the compound co-treated with sodium arsenite co-treated with monomethylarsonic acid co-treated with Cacodylic Acid] results in increased expression of IGHV10-1 mRNA (PMID 34876320)
- [the compound co-treated with sodium arsenite co-treated with monomethylarsonic acid co-treated with Cacodylic Acid] results in increased expression of IGHV1-12 mRNA (PMID 34876320)
- [the compound co-treated with sodium arsenite co-treated with monomethylarsonic acid co-treated with Cacodylic Acid] results in increased expression of IGHV1-18 mRNA (PMID 34876320)
- [the compound co-treated with sodium arsenite co-treated with monomethylarsonic acid co-treated with Cacodylic Acid] results in increased expression of IGHV1-26 mRNA (PMID 34876320)
- [the compound co-treated with sodium arsenite co-treated with monomethylarsonic acid co-treated with Cacodylic Acid] results in increased expression of IGHV1-39 mRNA (PMID 34876320)
- [the compound co-treated with sodium arsenite co-treated with monomethylarsonic acid co-treated with Cacodylic Acid] results in increased expression of IGHV1-54 mRNA (PMID 34876320)
- [the compound co-treated with sodium arsenite co-treated with monomethylarsonic acid co-treated with Cacodylic Acid] results in decreased expression of IGHV1-58 mRNA (PMID 34876320)
- [the compound co-treated with sodium arsenite co-treated with monomethylarsonic acid co-treated with Cacodylic Acid] results in increased expression of IGHV1-59 mRNA (PMID 34876320)
- [the compound co-treated with sodium arsenite co-treated with monomethylarsonic acid co-treated with Cacodylic Acid] results in increased expression of IGHV1-64 mRNA (PMID 34876320)
- [the compound co-treated with sodium arsenite co-treated with monomethylarsonic acid co-treated with Cacodylic Acid] results in increased expression of IGHV1-72 mRNA (PMID 34876320)
- [the compound co-treated with sodium arsenite co-treated with monomethylarsonic acid co-treated with Cacodylic Acid] results in increased expression of IGHV1-75 mRNA (PMID 34876320)
- [the compound co-treated with sodium arsenite co-treated with monomethylarsonic acid co-treated with Cacodylic Acid] results in decreased expression of IGHV1-78 mRNA (PMID 34876320)
- [the compound co-treated with sodium arsenite co-treated with monomethylarsonic acid co-treated with Cacodylic Acid] results in increased expression of IGHV1-80 mRNA (PMID 34876320)
- [the compound co-treated with sodium arsenite co-treated with monomethylarsonic acid co-treated with Cacodylic Acid] affects the expression of IGHV1-81 mRNA (PMID 34876320)
- [the compound co-treated with sodium arsenite co-treated with monomethylarsonic acid co-treated with Cacodylic Acid] results in increased expression of IGHV2-9 mRNA (PMID 34876320)
- [the compound co-treated with sodium arsenite co-treated with monomethylarsonic acid co-treated with Cacodylic Acid] results in decreased expression of IGHV3-5 mRNA (PMID 34876320)
- [the compound co-treated with sodium arsenite co-treated with monomethylarsonic acid co-treated with Cacodylic Acid] results in increased expression of IGHV3-6 mRNA (PMID 34876320)
- [the compound co-treated with sodium arsenite co-treated with monomethylarsonic acid co-treated with Cacodylic Acid] results in increased expression of IGHV3-8 mRNA (PMID 34876320)
- [the compound co-treated with sodium arsenite co-treated with monomethylarsonic acid co-treated with Cacodylic Acid] results in decreased expression of IGHV4-1 mRNA (PMID 34876320)
- [the compound co-treated with sodium arsenite co-treated with monomethylarsonic acid co-treated with Cacodylic Acid] results in increased expression of IGHV5-17 mRNA (PMID 34876320)
- [the compound co-treated with sodium arsenite co-treated with monomethylarsonic acid co-treated with Cacodylic Acid] results in increased expression of IGHV5-9 mRNA (PMID 34876320)
- [the compound co-treated with sodium arsenite co-treated with monomethylarsonic acid co-treated with Cacodylic Acid] results in increased expression of IGHV5-9-1 mRNA (PMID 34876320)
- [the compound co-treated with sodium arsenite co-treated with monomethylarsonic acid co-treated with Cacodylic Acid] results in decreased expression of IGHV6-3 mRNA (PMID 34876320)
- [the compound co-treated with sodium arsenite co-treated with monomethylarsonic acid co-treated with Cacodylic Acid] results in increased expression of IGHV7-3 mRNA (PMID 34876320)
- [the compound co-treated with sodium arsenite co-treated with monomethylarsonic acid co-treated with Cacodylic Acid] results in increased expression of IGHV8-12 mRNA (PMID 34876320)
- [the compound co-treated with sodium arsenite co-treated with monomethylarsonic acid co-treated with Cacodylic Acid] results in increased expression of IGKV10-96 mRNA (PMID 34876320)
- [the compound co-treated with sodium arsenite co-treated with monomethylarsonic acid co-treated with Cacodylic Acid] results in increased expression of IGKV1-133 mRNA (PMID 34876320)
- [the compound co-treated with sodium arsenite co-treated with monomethylarsonic acid co-treated with Cacodylic Acid] results in increased expression of IGKV2-109 mRNA (PMID 34876320)
- [the compound co-treated with sodium arsenite co-treated with monomethylarsonic acid co-treated with Cacodylic Acid] results in increased expression of IGKV4-53 mRNA (PMID 34876320)
- [the compound co-treated with sodium arsenite co-treated with monomethylarsonic acid co-treated with Cacodylic Acid] results in increased expression of IGKV4-68 mRNA (PMID 34876320)
- [the compound co-treated with sodium arsenite co-treated with monomethylarsonic acid co-treated with Cacodylic Acid] results in increased expression of IGKV4-69 mRNA (PMID 34876320)
- [the compound co-treated with sodium arsenite co-treated with monomethylarsonic acid co-treated with Cacodylic Acid] results in increased expression of IGKV4-91 mRNA (PMID 34876320)
- [the compound co-treated with sodium arsenite co-treated with monomethylarsonic acid co-treated with Cacodylic Acid] results in increased expression of IGKV6-13 mRNA (PMID 34876320)
- [the compound co-treated with sodium arsenite co-treated with monomethylarsonic acid co-treated with Cacodylic Acid] results in decreased expression of IGKV6-14 mRNA (PMID 34876320)
- [the compound co-treated with sodium arsenite co-treated with monomethylarsonic acid co-treated with Cacodylic Acid] results in increased expression of IGKV6-17 mRNA (PMID 34876320)
- [the compound co-treated with sodium arsenite co-treated with monomethylarsonic acid co-treated with Cacodylic Acid] results in increased expression of IGKV6-20 mRNA (PMID 34876320)
- [the compound co-treated with sodium arsenite co-treated with monomethylarsonic acid co-treated with Cacodylic Acid] results in increased expression of IGLC2 mRNA (PMID 34876320)
- [the compound co-treated with sodium arsenite co-treated with monomethylarsonic acid co-treated with Cacodylic Acid] results in increased expression of IKZF1 mRNA (PMID 34876320)
- [the compound co-treated with sodium arsenite co-treated with monomethylarsonic acid co-treated with Cacodylic Acid] results in increased expression of IL10RA mRNA (PMID 34876320)
- [the compound co-treated with sodium arsenite co-treated with monomethylarsonic acid co-treated with Cacodylic Acid] results in increased expression of IL13RA2 mRNA (PMID 34876320)
- Ethidium inhibits the reaction [the compound results in increased expression of IL1A protein] (PMID 10571731)
- Rotenone inhibits the reaction [the compound results in increased expression of IL1A protein] (PMID 10571731)
- [the compound co-treated with sodium arsenite co-treated with monomethylarsonic acid co-treated with Cacodylic Acid] results in increased expression of IL20RB mRNA (PMID 34876320)
- [the compound co-treated with sodium arsenite co-treated with monomethylarsonic acid co-treated with Cacodylic Acid] results in increased expression of IL21R mRNA (PMID 34876320)
- [the compound co-treated with sodium arsenite co-treated with monomethylarsonic acid co-treated with Cacodylic Acid] results in increased expression of IL22RA2 mRNA (PMID 34876320)
- [the compound co-treated with sodium arsenite co-treated with monomethylarsonic acid co-treated with Cacodylic Acid] results in increased expression of IL27RA mRNA (PMID 34876320)
- [the compound co-treated with sodium arsenite co-treated with monomethylarsonic acid co-treated with Cacodylic Acid] results in increased expression of IL36B mRNA (PMID 34876320)
- [the compound co-treated with sodium arsenite co-treated with monomethylarsonic acid co-treated with Cacodylic Acid] results in increased expression of IL5RA mRNA (PMID 34876320)
- Metformin inhibits the reaction [[the compound results in increased abundance of Arsenic] which results in increased expression of IL6 protein] (PMID 37759824)
- Resveratrol inhibits the reaction [[the compound results in increased abundance of Arsenic] which results in increased expression of IL6 protein] (PMID 37759824)
- [the compound results in increased abundance of Arsenic] which results in increased expression of IL6 protein (PMID 37759824)
- [the compound co-treated with sodium arsenite co-treated with monomethylarsonic acid co-treated with Cacodylic Acid] results in increased expression of IL7R mRNA (PMID 34876320)
- [the compound co-treated with sodium arsenite co-treated with monomethylarsonic acid co-treated with Cacodylic Acid] results in increased expression of IL9R mRNA (PMID 34876320)
- [the compound co-treated with sodium arsenite co-treated with monomethylarsonic acid co-treated with Cacodylic Acid] results in increased expression of INSIG1 mRNA (PMID 34876320)
- [the compound co-treated with sodium arsenite co-treated with monomethylarsonic acid co-treated with Cacodylic Acid] results in increased expression of IRF4 mRNA (PMID 34876320)
- [the compound co-treated with sodium arsenite co-treated with monomethylarsonic acid co-treated with Cacodylic Acid] results in decreased expression of ITGA10 mRNA (PMID 34876320)
- [the compound co-treated with sodium arsenite co-treated with monomethylarsonic acid co-treated with Cacodylic Acid] results in increased expression of ITGA8 mRNA (PMID 34876320)
- [the compound co-treated with sodium arsenite co-treated with monomethylarsonic acid co-treated with Cacodylic Acid] results in increased expression of ITGAL mRNA (PMID 34876320)
- [the compound co-treated with sodium arsenite co-treated with monomethylarsonic acid co-treated with Cacodylic Acid] results in decreased expression of ITGB2L mRNA (PMID 34876320)
- [the compound co-treated with sodium arsenite co-treated with monomethylarsonic acid co-treated with Cacodylic Acid] results in increased expression of ITGB8 mRNA (PMID 34876320)
- [the compound co-treated with sodium arsenite co-treated with monomethylarsonic acid co-treated with Cacodylic Acid] results in increased expression of ITPRIPL2 mRNA (PMID 34876320)
- [the compound co-treated with sodium arsenite co-treated with monomethylarsonic acid co-treated with Cacodylic Acid] results in increased expression of IZUMO1R mRNA (PMID 34876320)
- [the compound co-treated with sodium arsenite co-treated with monomethylarsonic acid co-treated with Cacodylic Acid] results in increased expression of KCNG1 mRNA (PMID 34876320)
- [the compound co-treated with sodium arsenite co-treated with monomethylarsonic acid co-treated with Cacodylic Acid] results in increased expression of KCNIP4 mRNA (PMID 34876320)
- [the compound co-treated with sodium arsenite co-treated with monomethylarsonic acid co-treated with Cacodylic Acid] results in decreased expression of KCNJ13 mRNA (PMID 34876320)
- [the compound co-treated with sodium arsenite co-treated with monomethylarsonic acid co-treated with Cacodylic Acid] results in decreased expression of KCNK6 mRNA (PMID 34876320)
- [the compound co-treated with sodium arsenite co-treated with monomethylarsonic acid co-treated with Cacodylic Acid] results in increased expression of KLHL30 mRNA (PMID 34876320)
- [the compound co-treated with sodium arsenite co-treated with monomethylarsonic acid co-treated with Cacodylic Acid] results in increased expression of KLHL6 mRNA (PMID 34876320)
- [the compound co-treated with sodium arsenite co-treated with monomethylarsonic acid co-treated with Cacodylic Acid] results in increased expression of KLRB1 mRNA (PMID 34876320)
- [the compound co-treated with sodium arsenite co-treated with monomethylarsonic acid co-treated with Cacodylic Acid] results in increased expression of KMO mRNA (PMID 34876320)
- [the compound co-treated with sodium arsenite co-treated with monomethylarsonic acid co-treated with Cacodylic Acid] results in increased expression of KRT12 mRNA (PMID 34876320)
- [the compound co-treated with sodium arsenite co-treated with monomethylarsonic acid co-treated with Cacodylic Acid] results in increased expression of KRT17 mRNA (PMID 34876320)
- [the compound co-treated with sodium arsenite co-treated with monomethylarsonic acid co-treated with Cacodylic Acid] results in increased expression of KRT27 mRNA (PMID 34876320)
- [the compound co-treated with sodium arsenite co-treated with monomethylarsonic acid co-treated with Cacodylic Acid] results in decreased expression of L3MBTL3 mRNA (PMID 34876320)
- [the compound co-treated with sodium arsenite co-treated with monomethylarsonic acid co-treated with Cacodylic Acid] results in increased expression of LAD1 mRNA (PMID 34876320)
- [the compound co-treated with sodium arsenite co-treated with monomethylarsonic acid co-treated with Cacodylic Acid] results in increased expression of LARS2 mRNA (PMID 34876320)
- [the compound co-treated with sodium arsenite co-treated with monomethylarsonic acid co-treated with Cacodylic Acid] results in increased expression of LAX1 mRNA (PMID 34876320)
- Metformin inhibits the reaction [[the compound results in increased abundance of Arsenic] which results in increased expression of LCAT mRNA] (PMID 37759824)
- Resveratrol inhibits the reaction [[the compound results in increased abundance of Arsenic] which results in increased expression of LCAT mRNA] (PMID 37759824)
- [the compound results in increased abundance of Arsenic] which results in increased expression of LCAT mRNA (PMID 37759824)
- [the compound co-treated with sodium arsenite co-treated with monomethylarsonic acid co-treated with Cacodylic Acid] results in increased expression of LCP1 mRNA (PMID 34876320)
- [the compound co-treated with sodium arsenite co-treated with monomethylarsonic acid co-treated with Cacodylic Acid] results in increased expression of LDLR mRNA (PMID 34876320)
- [the compound co-treated with sodium arsenite co-treated with monomethylarsonic acid co-treated with Cacodylic Acid] results in increased expression of LEF1 mRNA (PMID 34876320)
- [the compound co-treated with sodium arsenite co-treated with monomethylarsonic acid co-treated with Cacodylic Acid] results in increased expression of LGALS2 mRNA (PMID 34876320)
- [the compound co-treated with sodium arsenite co-treated with monomethylarsonic acid co-treated with Cacodylic Acid] results in decreased expression of LHFPL2 mRNA (PMID 34876320)
- [the compound co-treated with sodium arsenite co-treated with monomethylarsonic acid co-treated with Cacodylic Acid] results in increased expression of LIPC mRNA (PMID 34876320)
- [the compound co-treated with sodium arsenite co-treated with monomethylarsonic acid co-treated with Cacodylic Acid] results in decreased expression of LPCAT4 mRNA (PMID 34876320)
- [the compound co-treated with sodium arsenite co-treated with monomethylarsonic acid co-treated with Cacodylic Acid] results in increased expression of LPXN mRNA (PMID 34876320)
- [the compound co-treated with sodium arsenite co-treated with monomethylarsonic acid co-treated with Cacodylic Acid] results in increased expression of LRRC31 mRNA (PMID 34876320)
- [the compound co-treated with sodium arsenite co-treated with monomethylarsonic acid co-treated with Cacodylic Acid] results in increased expression of LRRK2 mRNA (PMID 34876320)
- [the compound co-treated with sodium arsenite co-treated with monomethylarsonic acid co-treated with Cacodylic Acid] results in increased expression of LSS mRNA (PMID 34876320)
- [the compound co-treated with sodium arsenite co-treated with monomethylarsonic acid co-treated with Cacodylic Acid] results in increased expression of LTA mRNA (PMID 34876320)
- [the compound co-treated with sodium arsenite co-treated with monomethylarsonic acid co-treated with Cacodylic Acid] results in increased expression of LTB mRNA (PMID 34876320)
- [the compound co-treated with sodium arsenite co-treated with monomethylarsonic acid co-treated with Cacodylic Acid] results in increased expression of LTB4R2 mRNA (PMID 34876320)
- [the compound co-treated with sodium arsenite co-treated with monomethylarsonic acid co-treated with Cacodylic Acid] results in increased expression of LY6D mRNA (PMID 34876320)
- [the compound co-treated with sodium arsenite co-treated with monomethylarsonic acid co-treated with Cacodylic Acid] results in increased expression of LY6G mRNA (PMID 34876320)
- [the compound co-treated with sodium arsenite co-treated with monomethylarsonic acid co-treated with Cacodylic Acid] results in decreased expression of LY6G6C mRNA (PMID 34876320)
- [the compound co-treated with sodium arsenite co-treated with monomethylarsonic acid co-treated with Cacodylic Acid] results in increased expression of LY9 mRNA (PMID 34876320)
- [the compound co-treated with sodium arsenite co-treated with monomethylarsonic acid co-treated with Cacodylic Acid] results in increased expression of LYL1 mRNA (PMID 34876320)
- [the compound co-treated with sodium arsenite co-treated with monomethylarsonic acid co-treated with Cacodylic Acid] results in increased expression of LYZ1 mRNA (PMID 34876320)
- [the compound co-treated with sodium arsenite co-treated with monomethylarsonic acid co-treated with Cacodylic Acid] results in increased expression of MAP3K19 mRNA (PMID 34876320)
- [the compound co-treated with sodium arsenite co-treated with monomethylarsonic acid co-treated with Cacodylic Acid] results in increased expression of MAP3K9 mRNA (PMID 34876320)
- [the compound co-treated with sodium arsenite co-treated with monomethylarsonic acid co-treated with Cacodylic Acid] results in increased expression of MAP4K1 mRNA (PMID 34876320)
- 2-(2-amino-3-methoxyphenyl)-4H-1-benzopyran-4-one inhibits the reaction [the compound results in increased activity of MAPK1 protein] (PMID 11796722)
- [the compound co-treated with sodium arsenite co-treated with monomethylarsonic acid co-treated with Cacodylic Acid] results in decreased expression of MAPK15 mRNA (PMID 34876320)
- 2-(2-amino-3-methoxyphenyl)-4H-1-benzopyran-4-one inhibits the reaction [the compound results in increased activity of MAPK3 protein] (PMID 11796722)
- rottlerin inhibits the reaction [the compound results in increased phosphorylation of MARCKS protein] (PMID 11796722)
- [the compound co-treated with sodium arsenite co-treated with monomethylarsonic acid co-treated with Cacodylic Acid] results in decreased expression of MCHR1 mRNA (PMID 34876320)
- [the compound co-treated with sodium arsenite co-treated with monomethylarsonic acid co-treated with Cacodylic Acid] results in decreased expression of MCPT1 mRNA (PMID 34876320)
- [the compound co-treated with sodium arsenite co-treated with monomethylarsonic acid co-treated with Cacodylic Acid] results in decreased expression of MCPT2 mRNA (PMID 34876320)
- [the compound co-treated with sodium arsenite co-treated with monomethylarsonic acid co-treated with Cacodylic Acid] results in increased expression of MEF2C mRNA (PMID 34876320)
- [the compound co-treated with sodium arsenite co-treated with monomethylarsonic acid co-treated with Cacodylic Acid] results in increased expression of MEIOC mRNA (PMID 34876320)
- [the compound co-treated with sodium arsenite co-treated with monomethylarsonic acid co-treated with Cacodylic Acid] results in decreased expression of MEXIS mRNA (PMID 34876320)
- [the compound co-treated with sodium arsenite co-treated with monomethylarsonic acid co-treated with Cacodylic Acid] results in increased expression of MFGE8 mRNA (PMID 34876320)
- [the compound co-treated with sodium arsenite co-treated with monomethylarsonic acid co-treated with Cacodylic Acid] results in decreased expression of MFSD12 mRNA (PMID 34876320)
- [the compound co-treated with sodium arsenite co-treated with monomethylarsonic acid co-treated with Cacodylic Acid] results in decreased expression of MFSD2B mRNA (PMID 34876320)
- [the compound co-treated with sodium arsenite co-treated with monomethylarsonic acid co-treated with Cacodylic Acid] results in decreased expression of MIR145A mRNA (PMID 34876320)
- [the compound co-treated with sodium arsenite co-treated with monomethylarsonic acid co-treated with Cacodylic Acid] results in increased expression of MIR155HG mRNA (PMID 34876320)
- [the compound co-treated with sodium arsenite co-treated with monomethylarsonic acid co-treated with Cacodylic Acid] results in decreased expression of MIR192 mRNA (PMID 34876320)

Compound: sodium arsenate (MeSH C009277)
